tin (tinman)
Drosophila melanogaster, DroID transcription factor to gene interactions

Targets from REDfly-18-JAN-11 (10):
- svp (seven up)
- Sur (Sulfonylurea receptor)
- tin (tinman)
- kn (knot)
- Mef2 (Myocyte enhancer factor 2)
- Dll (Distal-less)
- Tl (Toll)
- FBgn0003888
- Hand (hand)
- eve (even skipped)

Targets from modENCODE-24-JAN-11 (378):
abd-A, Acbp1, Acp36DE, Adgf-A2, AGO1, akirin, Akt, alc, alt, Ama, ap, ari-2, atos, Awh, Bicra, BobA, BORCS6, brat, Brd, bru3, Bsg, Btk, cact, cad, caup,
CBP, cbt, CCT5, CG10286, CG10301, CG10338, CG10383, CG10479, CG10543, CG10731, CG10914, CG11247, CG11791, CG11825, CG12107, CG12155, CG12402, CG12744, CG12896, CG13992, CG13996, CG14502, CG14710, CG15429, CG15717,
CG1640, CG16815, CG17097, CG17681, CG2124, CG2201, CG2852, CG2865, CG2991, CG30015, CG31626, CG31848, CG32182, CG32388, CG32486, CG32638, CG33155, CG33474, CG33557, CG3407, CG34164, CG34348, CG3505, CG3638, CG3655,
CG3792, CG3942, CG42724, CG43658, CG43867, CG4455, CG44838, CG5149, CG5828, CG6244, CG6398, CG7386, CG7458, CG7655, CG8149, CG8788, CG9416, CG9837, CG9876, chic, chif, Chpf, Chs2, ci, cic,
CkIalpha, ckn, comm2, Cph, croc, crp, ctrip, Cul5, cv, D19A, dan, dbr, dco, Der-1, Dfd, Diap1, dikar, disco, Dlic, dmrt11E, Doc1, Doc3, dos, Dp, dpp,
Drat, Dscam1, Dtg, E(spl)m2-BFM, E(spl)m4-BFM, E(spl)m5-HLH, E(spl)m6-BFM, E(spl)m7-HLH, E(spl)m8-HLH, E(spl)malpha-BFM, E(spl)mbeta-HLH, E(spl)mdelta-HLH, EcR, eg, egl, eIF2D, eIF3c, eIF4A, eIF5, en, Epac, exd, eya, eyg, FBgn0003328,
FBgn0004009, FBgn0005630, FBgn0011241, FBgn0013984, FBgn0028519, FBgn0029082, FBgn0033466, FBgn0042650, FBgn0086901, FBgn0262735, Fbxl7, fd102C, Fer1HCH, Fer2LCH, fs(1)h, fwd, Gbs-70E, GEFmeso, gish, Glys, Gmd, goe, Gp150, Gprk2, gprs,
grn, gro, H15, H2.0, ham, HDAC1, Hel25E, HGTX, hh, hid, Him, His3.3B, hkb, Hmgcr, Hmr, HnRNP-K, Hr39, htl, Hyls1, hyx, Indy, Inx2, Ip6k, Ire1, jeb,
JhI-21, jing, Jupiter, jvl, Kap3, kay, Keap1, kek5, klar, kmr, knrl, KP78a, Kr, kuk, l(3)L1231, l(3)neo38, laf, Lam, lama, LanA, LanB2, lbe, Lectin-galC1, Lime, lin-28,
LManII, lncRNA:CR30055, lncRNA:CR34044, lolal, Mabi, magu, mam, mbc, Mbs, Mcr, mei-P26, meso18E, mib1, mid, miple2, mirr, mor, mRpL52, mRpL53, mrt, msb1l, mtgo, mthl5, mub, Mvl,
Nadk1a, nau, ND-18, ND-MNLL, nej, Nek2, NELF-B, NetB, NK7.1, nkd, noc, Not1, Nrt, Nt5c, Nup205, Nup98-96, nvy, oc, Ocho, Oda, opa, Optix, otk, Pak, pan,
PAN3, Pax, pcm, pdgy, Pdk1, Pdrg1, Pdss2, Pgant5, PGAP1, ph-d, ph-p, phyl, pico, Piezo, pkaap, Pkc98E, Plod, PNPase, pnr, pnt, pnut, PolE1, Polr2H, Poxm, Ppa,
Ppn, Prx6b, Prx6c, ps, Psc, Ptp4E, Ptp99A, Ptx1, PVRAP, RalGPS, RanBPM, RasGAP1, raskol, rdx, rg, RhoGAPp190, RhoGEF2, RhoGEF3, RhoL, RN-tre, robo1, robo2, RpL7-like, rtv, salm,
seq, shn, sick, Sin3A, siz, skd, SKIP, sll, slp1, slp2, Slu7, SmydA-1, sna, sns, Socs36E, sotv, Sox102F, spi, sprt, Src64B, ssp3, Stat92E, stck, stumps, Su(z)2,
Sur-8, tara, Ten-m, Tip60, tkv, tna, Toll-7, Tom, Traf4, Trf4-1, trn, tup, twi, tyf, Uba1, UbcE2H, Ucp4C, Ugt49B2, unc-119, unc-5, ush, VepD, Vha16-1, vnd, wake,
wech, zfh1, ZnT41F

Targets from modENCODE-24-JAN-11,REDfly-18-JAN-11 (1):
- bap (bagpipe)
